SHC4 (Homo sapiens): relations recorded in Comparative Toxicogenomics Database
This database curates links between chemicals and genes. Its gene-to-gene pairs are inferred by rule, often only because both genes are linked to the same chemical, so the cited papers may not show a direct effect.

SHC4 has its expression controlled by NOG [PMID 27188386].
SHC4 is affected by 17beta-estradiol [PMID 20660070, 31614463]; CGP 52608 [PMID 28238834]; Glyphosate [PMID 31295307]; aflatoxin B1 [PMID 22100608, 27153756]; aristolochic acid A [PMID 33212167]; benzo[a]pyrene [PMID 20064835, 21715664]; bisphenol A [PMID 22576693]; dorsomorphin [PMID 27188386]; doxorubicin [PMID 30031762]; formaldehyde [PMID 23649840]; iron dichloride [PMID 35984750]; lucanthone [PMID 21148553]; methyl methanesulfonate [PMID 23649840]; methylisothiazolinone [PMID 31629900]; methylmercury chloride [PMID 28001369]; naphthoquinone [PMID 23811387]; nickel atom [PMID 24768652, 25583101]; perfluorohexanesulfonic acid [PMID 25812627]; perfluorooctanoic acid [PMID 25812627]; progesterone [PMID 20660070]; propanal [PMID 26079696]; sodium arsenite [PMID 25879800]; temozolomide [PMID 31758290]; trichostatin A [PMID 24935251]; valproic acid [PMID 24935251, 26272509, 27188386, 29154799].
SHC4 is affected by zoledronic acid [PMID 24714768].
SHC4 is in a complex with RORA.